conserved hypothetical protein (PA1181); also called yegE

Organism: Pseudomonas aeruginosa PAO1
Location: Cytoplasmic Membrane
General function: signal transduction, phosphorelay signal transduction system
Specific function: protein binding, signal transducer activity, phosphorelay sensor kinase activity

Gene Ontology
Function: protein binding; signal transducer activity; phosphorelay sensor kinase activity
Process: signal transduction; phosphorelay signal transduction system